# PKP1
Organism: Homo sapiens
Identifier: Q13835
Protein name: Plakophilin-1

Regulation collected from pathway and interaction resources:
- AKT2 (RAC-beta serine/threonine-protein kinase) activates PKP1 [PhosphoSite, SIGNOR; PMID 23444369]
- MYC (Myc proto-oncogene protein) induces transcription of PKP1 [DoRothEA-A, HTRI, HTRIdb, RegNetwork, TRED, DoRothEA confidence A; PMID 12695333]
- Phosphorylation at Ser54 by AKT2 [PhosphoSite]
- Phosphorylation at Ser56 by AKT2 [PhosphoSite]
- Phosphorylation at Ser57 by AKT2 [PhosphoSite]
- Phosphorylation at Ser59 by AKT2 [PhosphoSite]
- Phosphorylation at Ser60 by AKT2 [PhosphoSite]
- Phosphorylation at Thr61 by AKT2 [PhosphoSite]
- Phosphorylation at Ser63 by AKT2 [PhosphoSite]
- Phosphorylation at Ser65 by AKT2 [PhosphoSite]
- Phosphorylation at Ser69 by AKT2 [PhosphoSite]
- Phosphorylation at Thr82 by AKT2 [PhosphoSite]
- Phosphorylation at Ser84 by AKT2 [PhosphoSite]
- Phosphorylation at Ser118 by AKT2 [PhosphoSite, SIGNOR; PMID 23444369]
- Phosphorylation at Ser119 by AKT2 [PhosphoSite]
- Phosphorylation at Ser121 by AKT2 [PhosphoSite]
- Phosphorylation at Ser127 by AKT2 [PhosphoSite]
- Phosphorylation at Thr166 by AKT2 [PhosphoSite, SIGNOR; PMID 23444369]
- Phosphorylation at Thr171 by AKT2 [PhosphoSite, SIGNOR; PMID 23444369]
- Phosphorylation at Ser174 by AKT2 [PhosphoSite, SIGNOR; PMID 23444369]
- Phosphorylation at Thr179 by AKT2 [PhosphoSite, SIGNOR; PMID 23444369]
- Phosphorylation at Thr180 by AKT2 [PhosphoSite, SIGNOR; PMID 23444369]
- Phosphorylation at Ser185 by AKT2 [PhosphoSite, SIGNOR; PMID 23444369]
- Phosphorylation at Ser188 by AKT2 [PhosphoSite, SIGNOR; PMID 23444369]
- Phosphorylation at Thr189 by AKT2 [PhosphoSite, SIGNOR; PMID 23444369]
- Phosphorylation at Ser191 by AKT2 [PhosphoSite, SIGNOR; PMID 23444369]
- Binding partners, no direction known: DSG1 [HINT, HPRD; PMID 19136012, 9606214]; GOSR1 [SPIKE; PMID 20562859]; RAB24 [SPIKE; PMID 20562859]; WIPI1 [SPIKE; PMID 20562859]

Intercellular roles and location: adhesion, intracellular, intracellular intercellular related, matrix adhesion, plasma membrane